CDM-3008
Homo sapiens, Comparative Toxicogenomics Database, MeSH C000655265

Interactions in context:
- CDM-3008 inhibits the reaction [fucoxanthin inhibits the reaction [TNF protein results in increased expression of BAX protein]] (PMID 39719254)
- CDM-3008 inhibits the reaction [fucoxanthin inhibits the reaction [TNF protein results in decreased expression of BCL2 protein]] (PMID 39719254)
- CDM-3008 inhibits the reaction [fucoxanthin inhibits the reaction [TNF protein results in decreased expression of IL10 mRNA]] (PMID 39719254)
- CDM-3008 inhibits the reaction [fucoxanthin inhibits the reaction [TNF protein results in decreased expression of IL10 protein]] (PMID 39719254)
- CDM-3008 inhibits the reaction [fucoxanthin inhibits the reaction [TNF protein results in increased expression of IL1B mRNA]] (PMID 39719254)
- CDM-3008 inhibits the reaction [fucoxanthin inhibits the reaction [TNF protein results in increased expression of IL1B protein]] (PMID 39719254)
- CDM-3008 inhibits the reaction [fucoxanthin inhibits the reaction [TNF protein results in decreased expression of IL22 mRNA]] (PMID 39719254)
- CDM-3008 inhibits the reaction [fucoxanthin inhibits the reaction [TNF protein results in decreased expression of IL22 protein]] (PMID 39719254)
- CDM-3008 inhibits the reaction [fucoxanthin inhibits the reaction [TNF protein results in increased expression of IL6 mRNA]] (PMID 39719254)
- CDM-3008 inhibits the reaction [fucoxanthin inhibits the reaction [TNF protein results in increased expression of IL6 protein]] (PMID 39719254)
- CDM-3008 inhibits the reaction [fucoxanthin inhibits the reaction [TNF protein results in increased phosphorylation of JAK2 protein]] (PMID 39719254)
- CDM-3008 inhibits the reaction [fucoxanthin inhibits the reaction [TNF protein results in increased expression of NOS2 mRNA]] (PMID 39719254)
- CDM-3008 inhibits the reaction [fucoxanthin inhibits the reaction [TNF protein results in increased expression of NOS2 protein]] (PMID 39719254)
- CDM-3008 inhibits the reaction [fucoxanthin inhibits the reaction [TNF protein results in increased expression of PTGS2 mRNA]] (PMID 39719254)
- CDM-3008 inhibits the reaction [fucoxanthin inhibits the reaction [TNF protein results in increased expression of PTGS2 protein]] (PMID 39719254)
- CDM-3008 inhibits the reaction [fucoxanthin inhibits the reaction [TNF protein results in increased phosphorylation of STAT3 protein]] (PMID 39719254)
